Reaction: S-ubiquitinyl-UAP-E1-L-cysteine (MNXM1091381) + diphosphate (MNXM11) + AMP (MNXM728294) = ATP (MNXM3) + an [L-cysteine desulfurase] (MNXM6308) + N-Alkylglycine (MNXM728582)
Not balanced or not checked.
Compounds:
- S-ubiquitinyl-UAP-E1-L-cysteine (MNXM1091381; seedM:cpd36307), C5H9N2O2S*3, charge 2, SMILES [*][NH2+]CC(=O)SC[C@H]([NH2+][*])C([*])=O
- diphosphate (MNXM11; chebi:33019), HO7P2, charge -3, SMILES [H]OP(=O)([O-])OP(=O)([O-])[O-]
- AMP (MNXM728294; chebi:456215), C10H12N5O7P, charge -2, SMILES NC1=NC=NC2=C1N=CN2[C@@H]1O[C@H](COP(=O)([O-])[O-])[C@@H](O)[C@H]1O
- ATP (MNXM3; chebi:30616), C10H12N5O13P3, charge -4, SMILES NC1=NC=NC2=C1N=CN2[C@@H]1O[C@H](COP(=O)([O-])OP(=O)([O-])OP(=O)([O-])[O-])[C@@H](O)[C@H]1O
- an [L-cysteine desulfurase] (MNXM6308; metacycM:L-Cysteine-Desulfurases), C3H5NOS*2, charge 0, SMILES [*]N[C@@H](CS)C([*])=O
- N-Alkylglycine (MNXM728582; seedM:cpd27582), C2H4NO2*, charge 0, SMILES [*][NH2+]CC(=O)[O-]

The same reaction in each source database:
- ModelSEED: ATP + L-Cysteine-Desulfurases + N-Alkylglycine = PPi + AMP + 2 H+ + S-ubiquitinyl-UAP-E1-L-cysteine

Names: E1 ubiquitin-activating enzyme
EC numbers: 6.2.1.45 (E1 ubiquitin-activating enzyme)
Source identifiers: ModelSEED rxn47339
MetaNetX MNXR187394
